Comparison of nonsynonymous substitution rates among members of RB and p53 signaling pathways
Rapid asymmetric evolution of a dual-coding tumor suppressor INK4a/ARF locus contradicts its function. Radek Szklarczyk, et al. Proc Natl Acad Sci U S A. 2007 Jul 31;104(31):12807-12812. PMC1937548, Fig. 4

Comparison of nonsynonymous substitution rates among members of RB and p53 signaling pathways. Unrooted trees are scaled on dN estimated by maximum likelihood under a codon substitution model. Connections between genes describe evolutionary relationships between sequences. Labels above denote the relative rate of accumulation of changes (e.g., exon 2 gains nonsynonymous mutations 3.2 times faster than its interacting gene, CDK4, whereas the rates of amino acid substitutions between the two exons of INK4a are equal). (A) The evolution of ARF-MDM2-p53 pathway. ARF safeguards tumor suppressor activity of p53 by binding and inhibiting one of its antagonists: MDM2. (B) INK4a-CDK4/6-RB pathway. INK4a maintains RB, a tumor suppressor that prevents cells from entering the S phase and initiating DNA replication, in active nonphosphorylated state by inhibiting cyclin D-dependent kinases CDK4 and CDK6.

Candidate Homo sapiens genes, from OCR of the figure and alias matching: MDM2, CDK6, CDK4
